EC 1.13.11.52: indoleamine 2,3-dioxygenase (BRENDA) (part 14 of 19)
Reaction: D-tryptophan + O2 = N-formyl-D-kynurenine

Protein in Mus musculus: studied in [Badawy 1979, Friberg 2002, Mellor 2003, Ozaki 1986, Watanabe 1980, Mohib 2007, Austin 2009, Jung 2007, Molano 2008, King 2007, Taher 2008, Macchiarulo 2009, Rafice 2009, Yuasa 2009, Cherayil 2009, Kanai 2009a, Kanai 2009b, Xu 2008, Austin 2010, Jung 2010, Matteoli 2010, Peng 2010, Fu 2010, Ohira 2010, Johnson 2010]; studied in [Kaellberg 2010, Yan 2010, Fatokun 2013, Jackman 2011, Wu 2013]; Tdo2 (P48776) (definite classification as EC 1.13.11.11 based on protein sequence) [Boeckmann 2003]; Ido1 (P28776) (definite classification as EC 1.13.11.52 based on protein sequence) [Habara-Ohkubo 1991]; DBA/2J [Fallarino 2002]; male specific-pathogen-free ICR mice [Takikawa 1986]; C57BL6J and murine cell lines P815B murine mastocytoma cells [Roy 2005]; pregnant [Thomas 1999]; Ido1 (P28776) [Serbecic 2006, Okamoto 2007, Yuasa 2007, Dai 2009, Maeta 2014, Gonzalez Esquivel 2017, Serafini 2020]; Ido2 (Q8R0V5) [Ball 2007]; Ido2 (B1AC39) [Ball 2009]; Ido1 (P28776), Ido2 (Q8R0V5) [Yuasa 2015]
Natural substrates and products in Mus musculus: L-Trp + O2 -> L-formylkynurenine (enzyme contributes to tumor cell evasion of T cell-mediated rejection) [Friberg 2002]; L-Trp + O2 -> L-formylkynurenine (induction by interferongamma) [Habara-Ohkubo 1991]; L-Trp + O2 -> L-formylkynurenine (expression of indoleamine 2,3-dioxygenase is an inducible feature of specific subsets of dendritic cells, and provides a potential mechanistic explanation for their T cell regulatory properties) [Mellor 2003]; D-tryptophan + O2 -> N-formyl-D-kynurenine [Ozaki 1986, Fallarino 2002, Roy 2005, Austin 2010, Maeta 2014]; L-tryptophan + O2 -> N-formyl-L-kynurenine [Ozaki 1986, Fallarino 2002, Roy 2005, Thomas 1999, King 2007, Austin 2010, Jung 2010, Matteoli 2010, Peng 2010, Fu 2010, Johnson 2010, Kaellberg 2010, Yan 2010, Maeta 2014, Yuasa 2015]; Trp suppresses 2,3-dioxygenase induction by IFN-gamma at the transcriptional level [Okamoto 2007]; L-tryptophan + O2 -> N-formyl-L-kynurenine (indoleamine 2,3-dioxygenase is a rate-limiting enzyme in the L-tryptophan-kynurenine pathway. IFN-gamma-induced expression of IDO expression is inhibited only by JAK inhibitor I. Lipopolysaccharide-induced expression of indoleamine 2,3-dioxygenase is inhibited by LY294002 and SP600125 but not by JAK inhibitor I, SB203580, or U0126. LPS can induce the expression of indoleamine 2,3-dioxygenase via an IFN-gamma-independent mechanism and PI3 kinase and JNK in the LPS-induced pathway leading to IDO expression) [Jung 2007]; L-tryptophan + O2 -> N-formyl-L-kynurenine (IDO represents an important immune regulatory enzyme under diverse physiological and pathological conditions in vivo and is of considerable medical importance) [King 2007]; IDO2 enzyme may be involved in immune evasion by tumours [Ball 2009]; D-tryptophan + O2 -> N-formyl-D-kynurenine (IDO1) [Fatokun 2013]; L-tryptophan + O2 -> N-formyl-L-kynurenine (IDO1 and IDO2) [Fatokun 2013]
Substrates and products in Mus musculus: L-Trp + O2 -> L-formylkynurenine [Badawy 1979, Friberg 2002]; D-tryptophan + O2 -> N-formyl-D-kynurenine [Watanabe 1980, Austin 2009, Yuasa 2007]; L-tryptophan + O2 -> N-formyl-L-kynurenine [Watanabe 1980, Takikawa 1986, Serbecic 2006, Austin 2009, Jung 2007, Yuasa 2007]; kynurenine -> ? [Takikawa 1986]; 5-hydroxy-L-tryptophan + O2 -> (2S)-4-(2-amino-5-hydroxyphenyl)-2-(formylamino)-4-oxobutanoic acid [Austin 2009]; L-tryptophan + O2 -> N-formylkynurenine [Macchiarulo 2009, Rafice 2009, Yuasa 2009]; 5-hydroxy-L-tryptophan + O2 -> N-formyl-5-hydroxy-L-kynurenine [Austin 2010]; although the kcat of indoleamine-2,3-dioxygenase (IDO) is similar for D-Trp and L-Trp, the Km of IDO is approximately 170fold higher for L-Trp than that for D-Trp [Maeta 2014]; L-tryptophan + O2 -> N-formyl-L-kynurenine (the enzyme has broad substrate specificity for various indoleamines such as L-tryptophan and serotonin. It catalyzes the oxidation of the pyrrole ring of tryptophan to form N-formylkynurenine, which is later metabolized to formic acid and kynurenine) [Gonzalez Esquivel 2017]
Cofactors in Mus musculus: heme (enzyme contains heme) [Badawy 1979]; heme (2 molecules of protoheme IV per tetramer) [Boeckmann 2003]; heme [Habara-Ohkubo 1991, Austin 2009, King 2007, Yuasa 2007, Macchiarulo 2009, Rafice 2009, Jung 2010, Matteoli 2010, Peng 2010, Fu 2010, Johnson 2010, Fatokun 2013, Yuasa 2015]; FMNH2 (4-5-fold higher activity than acitivity with methylene blue as the electron donor) [Ozaki 1986]; tetrahydrobiopterin [Ozaki 1986]; O2- [Thomas 1999]; heme (recombinant isozymes IDO2 and IDO1 are ferric (Fe3+) type heme proteins) [Austin 2010]; heme (heme-containing enzyme) [Gonzalez Esquivel 2017]
Metals and ions in Mus musculus: Fe2+ (heme-containing enzyme) [Fatokun 2013]
Activators (+) in Mus musculus: gamma-interferon [Fallarino 2002]; O2- [Fallarino 2002]; bacterial lipopolysaccharide [Takikawa 1986]; gamma-interferon (induces IDO expression) [Roy 2005, Thomas 1999]; cytochrome b5 [Austin 2010]; methylene blue [Austin 2010]
Inhibitors (-) in Mus musculus: 1-Methyltryptophan (competitive) [Friberg 2002]; inhibition of indoleamine 2,3-dioxygenase may be developed as an anticancer immunotherapeutic strategy [Friberg 2002]; L-tryptophan (substrate inhibition at concentrations above 0.04 mM) [Ozaki 1986]; 5-hydroxy-D-tryptophan (0.1 mM, 26% inhibition of cleavage of D-tryptophan, 29% inhibition of cleavage of L-tryptophan) [Watanabe 1980]; 5-hydroxy-L-tryptophan (0.1 mM, 40% inhibition of cleavage of D-tryptophan, 53% inhibition of cleavage of L-tryptophan) [Watanabe 1980]; indole-3-acetic acid (1 mM, 19% inhibition of cleavage of D-tryptophan, 27% inhibition of cleavage of L-tryptophan) [Watanabe 1980]; indole-3-acrylic acid (competitive inhibitor) [Watanabe 1980]; iodoacetic acid (1 mM, 12% inhibition of cleavage of D-tryptophan, 7% inhibition of cleavage of L-tryptophan) [Watanabe 1980]; KCN (0.01 mM, 39% inhibition of cleavage of D-tryptophan, 48% inhibition of cleavage of L-tryptophan) [Watanabe 1980]; not inhibited by superoxide dismutase [Watanabe 1980]; N-ethylmaleimide (1 mM, 58% inhibition of cleavage of D-tryptophan, 45% inhibition of cleavage of L-tryptophan) [Watanabe 1980]; NaN3 (10 mM, 33% inhibition of cleavage of D-tryptophan, 32% inhibition of cleavage of L-tryptophan) [Watanabe 1980]; serotonin (1 mM, 36% inhibition of cleavage of D-tryptophan, 37% inhibition of cleavage of L-tryptophan) [Watanabe 1980]; Tiron (10 mM, 2% inhibition of cleavage of D-tryptophan, 6% inhibition of cleavage of L-tryptophan) [Watanabe 1980]; tryptamine (0.1 mM, 16% inhibition of cleavage of D-tryptophan, 11% inhibition of cleavage of L-tryptophan) [Watanabe 1980]; 1-methyl-DL-tryptophan (competitive inhibitor) [Fallarino 2002]; NO [Fallarino 2002]; 1-Methyltryptophan (treatment of pregnant mice result in rapid T-cell-induces rejection of allogeneic concepti) [Thomas 1999]; dexamethasone (inhibits IDO activity in brain and lung after systemic pokeweed mitogen administration and brains of mice suffering from malaria) [Thomas 1999]; H2O2 [Thomas 1999]; NO (inhibits the transcription of IDO in murine macrophages) [Thomas 1999]; 1-methyl-L-tryptophan [Austin 2009, Okamoto 2007, Macchiarulo 2009]; norharman [Austin 2009, Austin 2010]; methylthiohydantoin-DL-tryptophan [Okamoto 2007]; 1-methyl-DL-tryptophan (pharmacologic inhibition of indoleamine 2,3-dioxygenase skews cytokine responses of invariant natural killer T cells towards a Th1 profile) [Molano 2008]; 1-methyl-D-tryptophan (IDO inhibitor with selectivity for IDO2) [Ball 2009]
Inhibitors (-) in Mus musculus: review article sumarizing data of many inhibitors of indoleamine 2,3-dioxygenase [Macchiarulo 2009]; 1-methyl-D-tryptophan [Xu 2008, Jung 2010, Fatokun 2013, Jackman 2011]; 1-methyl-D-tryptophan (poor non-competitive inhibitor of both IDO1 and IDO2 activity) [Austin 2010]; 1-methyl-L-tryptophan (poor competitive inhibitor of isozyme IDO1) [Austin 2010]; nitric oxide (nitric oxide can potentially inhibit isozyme IDO2 activity) [Austin 2010]; 1-methyl-D-tryptophan (the isomer is more effective in inhibiting IDO than 1-methyl-L-tryptophan) [Matteoli 2010]; 1-methyl-DL-tryptophan [Matteoli 2010]; 1-methyl-L-tryptophan (the isomer is less effective in inhibiting IDO than 1-methyl-D-tryptophan) [Matteoli 2010]; 1-methyl-tryptophan [Yan 2010]; 1-methyl-L-tryptophan (better inhibitor of IDO2 enzymatic activity than 1DMT in both cell-free and cellular assays) [Fatokun 2013]; 4-phenylimidazole (an IDO1 inhibitor) [Fatokun 2013]; L-tryptophan (substrate inhibition of IDO1, not of IDO2) [Fatokun 2013]; tenatoprazole (highly selective for IDO2 inhibition, no inhibition of IDO1 or tryptophan dioxygenase) [Fatokun 2013]; N-(3-((1H-benzo[d]imidazol-1-yl)methyl)benzyl)-1H-indole-2-carboxamide [Serafini 2020]; N-(3-((1H-benzo[d]imidazol-1-yl)methyl)benzyl)-4-bromo-1H-pyrrole-2-carboxamide (selective inhibitor of IDO1 against L-Trp dioxygenase (TDO) at 0.001 mM, yet when the concentration is increased up to 0.010 mM, an inhibition of TDO is observed to some extent) [Serafini 2020]; N-(3-((1H-benzo[d]imidazol-1-yl)methyl)benzyl)-4-cyanobenzamide [Serafini 2020]
Ki in Mus musculus: 0.0045 mM for indole-3-acrylic acid (against L-tryptophan) [Watanabe 1980]; 0.0068 mM for indole-3-acrylic acid (against D-tryptophan) [Watanabe 1980]; 0.105 mM for 1-methyl-L-tryptophan (37°C, pH 6.5) [Austin 2009]; 1.08 mM for norharman (37°C, pH 6.5) [Austin 2009]; review article sumarizing data of many inhibitors of indoleamine 2,3-dioxygenase [Macchiarulo 2009]; 0.105 mM for 1-methyl-L-tryptophan [Macchiarulo 2009]; 0.08 mM for 1-methyl-L-tryptophan (recombinant isozyme IDO1, in the presence of 50 nM recombinant human cytochrome b5 and 50 nM NADPH cytochrome P450 reductase, in 100 mM phosphate buffer, pH 7.4, at 37°C) [Austin 2010]; 0.105 mM for 1-methyl-L-tryptophan (recombinant isozyme IDO1, in the presence of 0.01 mM methylene blue, in 100 mM phosphate buffer, pH 7.4, at 37°C) [Austin 2010]; 0.44 mM for 1-methyl-L-tryptophan (recombinant isozyme IDO2, in the presence of 50 nM recombinant human cytochrome b5 and 50 nM NADPH cytochrome P450 reductase, in 100 mM phosphate buffer, pH 7.4, at 37°C) [Austin 2010]; 0.69 mM for norharman (recombinant isozyme IDO1, in the presence of 0.01 mM methylene blue, in 100 mM phosphate buffer, pH 7.4, at 37°C) [Austin 2010]; 1.08 mM for norharman (recombinant isozyme IDO1, in the presence of 0.01 mM methylene blue, in 100 mM phosphate buffer, pH 7.4, at 37°C) [Austin 2010]; 1.73 mM for norharman (recombinant isozyme IDO1, in the presence of 50 nM recombinant human cytochrome b5 and 50 nM NADPH cytochrome P450 reductase, in 100 mM phosphate buffer, pH 7.4, at 37°C) [Austin 2010]; 1.96 mM for norharman (recombinant isozyme IDO2, in the presence of 50 nM recombinant human cytochrome b5 and 50 nM NADPH cytochrome P450 reductase, in 100 mM phosphate buffer, pH 7.4, at 37°C) [Austin 2010]; 2.75 mM for 1-methyl-L-tryptophan (recombinant isozyme IDO1, in the presence of 0.01 mM methylene blue, in 100 mM phosphate buffer, pH 7.4, at 37°C) [Austin 2010]; 11.3 mM for 1-methyl-D-tryptophan (recombinant isozyme IDO1, in the presence of 0.01 mM methylene blue, in 100 mM phosphate buffer, pH 7.4, at 37°C) [Austin 2010]; 0.0018 mM for tenatoprazole (IDO2, pH and temperature not specified in the publication) [Fatokun 2013]; 1.6 mM for L-tryptophan (inhibition of IDO1, pH and temperature not specified in the publication) [Fatokun 2013]
IC50 in Mus musculus: review article sumarizing data of many inhibitors of indoleamine 2,3-dioxygenase [Macchiarulo 2009]; 0.00000546 mM for N-(3-((1H-benzo[d]imidazol-1-yl)methyl)benzyl)-4-bromo-1H-pyrrole-2-carboxamide (pH and temperature not specified in the publication, in cell line P1.TDO) [Serafini 2020]; 0.0000093 mM for N-(3-((1H-benzo[d]imidazol-1-yl)methyl)benzyl)-1H-indole-2-carboxamide (pH and temperature not specified in the publication, in cell line P1.IDO1) [Serafini 2020]; 0.0000127 mM for N-(3-((1H-benzo[d]imidazol-1-yl)methyl)benzyl)-4-bromo-1H-pyrrole-2-carboxamide (pH and temperature not specified in the publication, in cell line P1.IDO1) [Serafini 2020]; 0.0000132 mM for N-(3-((1H-benzo[d]imidazol-1-yl)methyl)benzyl)-1H-indole-2-carboxamide (pH and temperature not specified in the publication, in cell line P1.TDO) [Serafini 2020]; 0.0000323 mM for N-(3-((1H-benzo[d]imidazol-1-yl)methyl)benzyl)-4-cyanobenzamide (pH and temperature not specified in the publication, in cell line P1.TDO) [Serafini 2020]; 0.000112 mM for N-(3-((1H-benzo[d]imidazol-1-yl)methyl)benzyl)-4-cyanobenzamide (pH and temperature not specified in the publication, in cell line P1.IDO1) [Serafini 2020]
KM in Mus musculus: 0.01 mM for L-tryptophan (pH 7.5, 37 °C, 5 min incubation time) [Ozaki 1986]; 0.062 mM for D-tryptophan (pH 7.5, 37 °C, 40 min incubation time) [Ozaki 1986]; 0.21 mM for L-tryptophan [Watanabe 1980]; 0.96 mM for D-tryptophan [Watanabe 1980]; 0.026 mM for L-tryptophan (37°C, pH 6.5) [Austin 2009]; 0.21 mM for 5-hydroxy-L-tryptophan (37°C, pH 6.5) [Austin 2009]; 7.3 mM for D-tryptophan (37°C, pH 6.5) [Austin 2009]; 0.0281 mM for L-tryptophan [Yuasa 2007]; 2.87 mM for D-tryptophan [Yuasa 2007]; 0.0191 mM for L-tryptophan [Yuasa 2009]; 54.1 mM for L-tryptophan [Yuasa 2009]; 0.028 mM for L-tryptophan (recombinant isozyme IDO1, in the presence of 0.01 mM methylene blue, in 100 mM phosphate buffer, pH 7.4, at 37°C) [Austin 2010]; 0.029 mM for L-tryptophan (recombinant isozyme IDO1, in the presence of 50 nM recombinant human cytochrome b5 and 50 nM NADPH cytochrome P450 reductase, in 100 mM phosphate buffer, pH 7.4, at 37°C) [Austin 2010]; 0.53 mM for L-tryptophan (recombinant isozyme IDO2, in the presence of 50 nM recombinant human cytochrome b5 and 50 nM NADPH cytochrome P450 reductase, in 100 mM phosphate buffer, pH 7.4, at 37°C) [Austin 2010]; 12 mM for L-tryptophan (recombinant isozyme IDO2, in the presence of 0.01 mM methylene blue, in 100 mM phosphate buffer, pH 7.4, at 37°C) [Austin 2010]; 0.028 mM for L-tryptophan (IDO1, pH and temperature not specified in the publication, MB assay) [Fatokun 2013]; 0.029 mM for L-tryptophan (IDO1, pH and temperature not specified in the publication, cytochrome b5 assay) [Fatokun 2013]; 0.53 mM for L-tryptophan (IDO1, pH and temperature not specified in the publication, cytochrome b5 assay) [Fatokun 2013]; 12 mM for L-tryptophan (IDO1, pH and temperature not specified in the publication, MB assay) [Fatokun 2013]; 0.0191 mM for L-tryptophan (pH 6.5, 37°C) [Yuasa 2015]; 45.9 mM for L-tryptophan (pH 7.5, 37°C) [Yuasa 2015]
kcat in Mus musculus: 0.0015 s-1 for kynurenine (LPS-treated mice) [Takikawa 1986]; 0.002 s-1 for kynurenine [Takikawa 1986]; 1.8 s-1 for L-tryptophan [Yuasa 2009]; 16.8 s-1 for L-tryptophan [Yuasa 2009]
Specific activity in Mus musculus: 0.55 µmol/min/mg (25°C, 50 mM HEPES/NaOH (pH 7.3), 5 mM D-tryptophan 0.01 mM methylene blue, 5 mM ascorbic acid, 0.001 mM catalase) [Watanabe 1980]; 2.13 µmol/min/mg (25°C, 50 mM HEPES/NaOH (pH 7.3), 2 mM L-tryptophan 0.01 mM methylene blue, 5 mM ascorbic acid, 0.001 mM catalase) [Watanabe 1980]; 0.07 µmol/min/mg (esophagus) [Takikawa 1986]; 0.122 µmol/min/mg (submandibular gland) [Takikawa 1986]; 0.13 µmol/min/mg (testis) [Takikawa 1986]; 0.155 µmol/min/mg (kidney) [Takikawa 1986]; 0.165 µmol/min/mg (brain) [Takikawa 1986]; 0.183 µmol/min/mg (heart) [Takikawa 1986]; 0.232 µmol/min/mg (brain, lipopolysaccharide-treated mice) [Takikawa 1986]; 0.24 µmol/min/mg (kidney, lipopolysaccharide-treated mice) [Takikawa 1986]; 0.278 µmol/min/mg (esophagus, lipopolysaccharide-treated mice) [Takikawa 1986]; 0.342 µmol/min/mg (submandibular gland, lipopolysaccharide-treated mice) [Takikawa 1986]; 0.375 µmol/min/mg (stomach) [Takikawa 1986]; 0.425 µmol/min/mg (thymus) [Takikawa 1986]; 0.45 µmol/min/mg (lung) [Takikawa 1986]; 0.468 µmol/min/mg (cecum) [Takikawa 1986]; 0.56 µmol/min/mg (testis, lipopolysaccharide-treated mice) [Takikawa 1986]; 0.57 µmol/min/mg (heart, lipopolysaccharide-treated mice) [Takikawa 1986]; 0.72 µmol/min/mg (seminal vesicle) [Takikawa 1986]; 0.735 µmol/min/mg (trachea, lipopolysaccharide-treated mice) [Takikawa 1986]; 0.755 µmol/min/mg (spleen, lipopolysaccharide-treated mice) [Takikawa 1986]; 0.8 µmol/min/mg (thymus, lipopolysaccharide-treated mice) [Takikawa 1986]; 0.903 µmol/min/mg (colon) [Takikawa 1986]; 0.92 µmol/min/mg (spleen) [Takikawa 1986]; 0.968 µmol/min/mg (trachea) [Takikawa 1986]; 1.39 µmol/min/mg (urinary bladder, lipopolysaccharide-treated mice) [Takikawa 1986]; 1.455 µmol/min/mg (urinary bladder) [Takikawa 1986]; 1.902 µmol/min/mg (stomach, lipopolysaccharide-treated mice) [Takikawa 1986]; 2.017 µmol/min/mg (intestine) [Takikawa 1986]; 4.07 µmol/min/mg (intestine, lipopolysaccharide-treated mice) [Takikawa 1986]; 5.34 µmol/min/mg (lung, lipopolysaccharide-treated mice) [Takikawa 1986]; 8.33 µmol/min/mg (seminal vesicle, lipopolysaccharide-treated mice) [Takikawa 1986]; 15.31 µmol/min/mg (cecum, lipopolysaccharide-treated mice) [Takikawa 1986]; 26.68 µmol/min/mg (colon, lipopolysaccharide-treated mice) [Takikawa 1986]; 32.22 µmol/min/mg (epididymis) [Takikawa 1986]; 104.9 µmol/min/mg (epididymis, lipopolysaccharide-treated mice) [Takikawa 1986]; 3.6 µmol/min/mg [Austin 2009]
Function in Mus musculus: malfunction (IDO deficiency leads to diminished phenotypic and functional maturation of dendritic cells in vitro and in vivo) [Jung 2010]; metabolism (IDO is a key enzyme that catalyzes the initial, rate-limiting step in tryptophan degradation) [Jung 2010]; malfunction (IDO inhibition significantly affects the ability of CD103+ dendritic cells to promote conversion of naive T cells into Foxp3+Tregs while the ability of CD103- cells is unaffected. IDO inhibition impinges on the development of oral tolerance) [Matteoli 2010]; physiological function (indoleamine 2,3-dioxygenase is an enzyme involved in tryptophan catabolism with immunosuppressive effects influencing T regulatory/T effector cell balance and oral tolerance induction) [Matteoli 2010]; malfunction (the attenuation of Francisella novicida tryptophan mutant bacteria is rescued in the lungs of IDO1-deficient mice) [Peng 2010]; physiological function (indoleamine 2,3-dioxygenase 1 is a lung-specific innate immune defense mechanism that inhibits growth of Francisella tularensis tryptophan auxotrophs) [Peng 2010]; physiological function (activation of IDO is a key event in the switch from sickness to depression, activation of the innate immune system in the brain is sufficient to activate IDO and to induce depressive-like behavior in the absence of detectable interferon-gamma) [Fu 2010]; physiological function (TDO expression distinguishes stem cells from more differentiated cells among the granule cells of the adult mouse dentate gyrus. TDO is required at a late-stage of granule cell development, such as during axonal and dendritic growth, synaptogenesis and its maturation) [Ohira 2010]; physiological function (IDO is a mechanism for Kupffer cells to induce immune tolerance) [Yan 2010]; malfunction (IDO1 pharmacological inhibition causes the rejection of mouse allogeneic concepti, mediated by T cells, and its expression in tumors is associated with their immune evasion. Deletion of IDO1 genomic sequences has the potential to also impact on IDO2 expression due to the chromosomal proximity of the genes, transcription of the IDO2 gene is reduced in the liver of IDO1-/- mice, although protein levels appear to be maintained) [Fatokun 2013]; metabolism (three enzymes are now known to catalyze the first and rate-limiting step in the catabolism of tryptophan along the kynurenine pathway: tryptophan 2,3-dioxygenase, indoleamine 2,3-dioxygenase subsequently and a third enzyme, indoleamine 2,3-dioxygenase 2. The kynurenine pathway is a major route for NAD+ synthesis. The pathway is implicated in many disorders and/or their complications, including cerebral malaria, neurological and neurodegenerative diseases) [Fatokun 2013]
Function in Mus musculus: transcription of the IDO2 gene is complex. IDO1 expression is found in most tissues and is regulated by immunological signals, including interferon-gamma, lipopolysaccharide and tumor necrosis factor [Fatokun 2013]; physiological function (in mammals, IDO1 acts as a defence molecule in combating bacterial and viral infections, as its expression is up-regulated by cytokines such as IFN-gamma, leading to local depletion of L-Trp and causing inhibition of pathogen growth. IDO2 mRNA is also upregulated in the brain of mice infected with Toxoplasma gondii, an infection in which IFN-gamma driven responses play an important role in controlling parasite growth) [Fatokun 2013]; physiological function (immune regulatory effects of Ido1 and ability of nitric oxide to regulate Ido1 activity, Ido1-mediated metabolism of tryptophan to kynurenine can modulate vascular tone After transient cerebral ischaemia induction in wild-type and Ido1 gene-deficient (Ido1-/-) mice, cerebral ischaemia-reperfusion in wild-type mice increases Ido activity and its expression in cerebral arterioles, while Ido1-/- and 1-methyl-D-tryptophan-treated wild-type mice have lower Ido activity but similar post-stroke neurological function and similar total brain infarct volume and swelling, relative to control mice. Ido1 expression does not appear to affect overall outcome following acute ischaemic stroke) [Jackman 2011]; malfunction (the kynurenine pathway is over-activated in Alzheimer's disease mice) [Wu 2013]; metabolism (tryptophan 2,3 dioxygenase is the key regulatory enzyme of the kynurenine pathway) [Wu 2013]; metabolism (comparison of contribution percentage of tryptophan 2,3-dioxygenase (TDO, EC 1.13.11.11) and indoleamine 2,3-dioxygenase (IDO) to the conversion of L-tryptophan, the calculated percentage conversions indicats that TDO and IDO oxidize 70% and 30%, respectively, of the dietary L-tryptophan. The amount of D-Trp converted to nicotinamide via indole-3-pyruvic acid (IPA) is very low, this amount of D-Trp is converted to L-Trp, which is primarily used for protein synthesis rather than catabolism via the Kyn biosynthesis pathway in mice) [Maeta 2014]; physiological function (the enzyme is involved in nicotinamide biosynthesis. Comparison of contribution percentage of tryptophan 2,3-dioxygenase (TDO, EC 1.13.11.11) and indoleamine 2,3-dioxygenase (IDO) to the conversion of L-tryptophan, the calculated percentage conversions indicats that TDO and IDO oxidize 70% and 30%, respectively, of the dietary L-tryptophan. The amount of D-Trp converted to nicotinamide via indole-3-pyruvic acid (IPA) is very low, this amount of D-Trp is converted to L-Trp, which is primarily used for protein synthesis rather than catabolism via the Kyn biosynthesis pathway in mice) [Maeta 2014]
Function in Mus musculus: evolution (indoleamine 2,3-dioxygenase (IDO) and tryptophan 2,3-dioxygenase (TDO, EC 1.13.11.11) enzymes have independently evolved to catalyze the first step in the catabolism of tryptophan (L-Trp) through the kynurenine pathway. Enzyme TDO is found in almost all metazoan and many bacterial species, but not in fungi, distribution of IDO/TDO genes among invertebrates, overview. Some lineages have independently generated multiple IDO paralogues through gene duplications. Only mammalian IDO1s and fungal typical IDOs have high affinity and catalytic efficiency for L-Trp catabolism, comparable to TDOs. Invertebrate IDO enzymes have low affinity and catalytic efficiency for L-Trp catabolism. Phylogenetic analysis. the phylogenetic distribution of low catalytic-efficiency IDOs indicates the ancestral IDO also had low affinity and catalytic efficiency for L-Trp catabolism. IDOs with high catalytic-efficiency for L-Trp catabolism may have evolved in certain lineages to fulfill particular biological roles. The low catalytic efficiency IDOs have been well conserved in a number of lineages throughout their evolution, although it is not clear that the enzymes contribute significantly to L-Trp catabolism in these species) [Yuasa 2015]

References:
[Badawy 1979] Badawy, A.A. Central role of tryptophan pyrrolase in haem metabolism (1979), Biochem. Soc. Trans., 7, 575-583.
[Friberg 2002] Friberg, M.; Jennings, R.; Alsarraj, M.; Dessureault, S.; Cantor, A.; Extermann, M.; Mellor, A.L.; Munn, D.H.; Antonia, S.J. Indoleamine 2,3-dioxygenase contributes to tumor cell evasion of T cell-mediated rejection (2002), Int. J. Cancer, 101, 151-155.
[Boeckmann 2003] Boeckmann, B.; Bairoch, A.; Apweiler, R.; Blatter, M.C.; Estreicher, A.; Gasteiger, E.; Martin M.J.; Michoud, K.; O'Donovan, C.; Phan, I.; Pilbout, S.; Schneider, M. The SWISS-PROT protein knowledgebase and its supplement TrEMBL (2003), Nucleic Acids Res., 31, 365-370.
[Habara-Ohkubo 1991] Habara-Ohkubo, A.; Takikawa, O.; Yoshida, R. Cloning and expression of a cDNA encoding mouse indoleamine 2,3-dioxygenase (1991), Gene, 105, 221-227.
[Mellor 2003] Mellor, A.L.; Baban, B.; Chandler, P.; Marshall, B.; Jhaver, K.; Hansen, A.; Koni, P.A.; Iwashima, M.; Munn, D.H. Cutting edge: induced indoleamine 2,3-dioxygenase expression in dendritic cell subsets suppresses T cell clonal expansion (2003), J. Immunol., 171, 1652-1655.
[Ozaki 1986] Ozaki, Y.; Reinhard, J.F., Jr.; Nichol, C.A. Cofactor activity of dihydroflavin mononucleotide and tetrahydrobiopterin for murine epididymal indoleamine 2,3-dioxygenase (1986), Biochem. Biophys. Res. Commun., 137, 1106-1111.
[Watanabe 1980] Watanabe, Y.; Fujiwara, M.; Yoshida, R.; Hayaishi, O. Stereospecificity of hepatic L-tryptophan 2,3-dioxygenase (1980), Biochem. J., 189, 393-405.
[Fallarino 2002] Fallarino, F.; Vacca, C.; Orabona, C.; Belladonna, M.L.; Bianchi, R.; Marshall, B.; Keskin, D.B.; Mellor, A.L.; Fioretti, M.C.; Grohmann, U.; Puccetti, P. Functional expression of indoleamine 2,3-dioxygenase by murine CD8 alpha(+) dendritic cells (2002), Int. Immunol., 14, 65-68.
[Takikawa 1986] Takikawa, O.; Yoshida, R.; Kido, R.; Hayaishi, O. Tryptophan degraadation in mice initiated by indoleamine 2,3-dioxygenase (1986), J. Biol. Chem., 261, 3648-3653.
[Roy 2005] Roy, E.J.; Takikawa, O.; Kranz, D.M.; Brown, A.R.; Thomas, D.L. Neuronal localization of indoleamine 2,3-dioxygenase in mice (2005), Neurosci. Lett., 387, 95-99.
[Thomas 1999] Thomas, S.R.; Stocker, R. Redox reactions related to indoleamine 2,3-dioxygenase and tryptophan metabolism along the kynurenine pathway (1999), Redox Rep., 4, 199-220.
[Serbecic 2006] Serbecic, N.; Beutelspacher, S.C. Indoleamine 2,3-dioxygenase protects corneal endothelial cells from UV mediated damage (2006), Exp. Eye Res., 82, 416-426.
[Mohib 2007] Mohib, K.; Guan, Q.; Diao, H.; Du, C.; Jevnikar, A.M. Proapoptotic activity of indoleamine 2,3-dioxygenase expressed in renal tubular epithelial cells (2007), Am. J. Physiol. Renal Physiol., 293, F801-F812.
[Austin 2009] Austin, C.J.; Astelbauer, F.; Kosim-Satyaputra, P.; Ball, H.J.; Willows, R.D.; Jamie, J.F.; Hunt, N.H. Mouse and human indoleamine 2,3-dioxygenase display some distinct biochemical and structural properties (2009), Amino Acids, 36, 99-106.
[Okamoto 2007] Okamoto, T.; Tone, S.; Kanouchi, H.; Miyawaki, C.; Ono, S.; Minatogawa, Y. Transcriptional regulation of indoleamine 2,3-dioxygenase (IDO) by tryptophan and its analogue (2007), Cytotechnology, 54, 107-113.
[Jung 2007] Jung, I.D.; Lee, C.M.; Jeong, Y.I.; Lee, J.S.; Park, W.S.; Han, J.; Park, Y.M. Differential regulation of indoleamine 2,3-dioxygenase by lipopolysaccharide and interferon gamma in murine bone marrow derived dendritic cells (2007), FEBS Lett., 581, 1449-1456.
[Ball 2007] Ball, H.J.; Sanchez-Perez, A.; Weiser, S.; Austin, C.J.; Astelbauer, F.; Miu, J.; McQuillan, J.A.; Stocker, R.; Jermiin, L.S.; Hunt, N.H. Characterization of an indoleamine 2,3-dioxygenase-like protein found in humans and mice (2007), Gene, 396, 203-213.
[Molano 2008] Molano, A.; Illarionov, P.A.; Besra, G.S.; Putterman, C.; Porcelli, S.A. Modulation of invariant natural killer T cell cytokine responses by indoleamine 2,3-dioxygenase (2008), Immunol. Lett., 117, 81-90.
[King 2007] King, N.J.; Thomas, S.R. Molecules in focus: indoleamine 2,3-dioxygenase (2007), Int. J. Biochem. Cell Biol., 39, 2167-2172.
[Ball 2009] Ball, H.J.; Yuasa, H.J.; Austin, C.J.; Weiser, S.; Hunt, N.H. Indoleamine 2,3-dioxygenase-2; a new enzyme in the kynurenine pathway (2009), Int. J. Biochem. Cell Biol., 41, 467-471.
[Taher 2008] Taher, Y.A.; Piavaux, B.J.; Gras, R.; van Esch, B.C.; Hofman, G.A.; Bloksma, N.; Henricks, P.A.; van Oosterhout, A.J. Indoleamine 2,3-dioxygenase-dependent tryptophan metabolites contribute to tolerance induction during allergen immunotherapy in a mouse model (2008), J. Allergy Clin. Immunol., 121, 983-91.e2.
[Yuasa 2007] Yuasa, H.J.; Takubo, M.; Takahashi, A.; Hasegawa, T.; Noma, H.; Suzuki, T. Evolution of vertebrate indoleamine 2,3-dioxygenases (2007), J. Mol. Evol., 65, 705-714.
[Macchiarulo 2009] Macchiarulo, A.; Camaioni, E.; Nuti, R.; Pellicciari, R. Highlights at the gate of tryptophan catabolism: a review on the mechanisms of activation and regulation of indoleamine 2,3-dioxygenase (IDO), a novel target in cancer disease (2009), Amino Acids, 37, 219-229.
[Rafice 2009] Rafice, S.A.; Chauhan, N.; Efimov, I.; Basran, J.; Raven, E.L. Oxidation of L-tryptophan in biology: a comparison between tryptophan 2,3-dioxygenase and indoleamine 2,3-dioxygenase (2009), Biochem. Soc. Trans., 37, 408-412.
[Yuasa 2009] Yuasa, H.J.; Ball, H.J.; Ho, Y.F.; Austin, C.J.; Whittington, C.M.; Belov, K.; Maghzal, G.J.; Jermiin, L.S.; Hunt, N.H. Characterization and evolution of vertebrate indoleamine 2, 3-dioxygenases IDOs from monotremes and marsupials (2009), Comp. Biochem. Physiol. B, 153, 137-144.
[Cherayil 2009] Cherayil, B.J. Indoleamine 2,3-dioxygenase in intestinal immunity and inflammation (2009), Inflamm. Bowel Dis., 15, 1391-1396.
[Dai 2009] Dai, X.; Zhu, B.T. Indoleamine 2,3-Dioxygenase Tissue Distribution and Cellular Localization in Mice: Implications for Its Biological Functions (2009), J. Histochem. Cytochem., 58, 17-28.
[Kanai 2009a] Kanai, M.; Funakoshi, H.; Takahashi, H.; Hayakawa, T.; Mizuno, S.; Matsumoto, K.; Nakamura, T. Tryptophan 2,3-dioxygenase is a key modulator of physiological neurogenesis and anxiety-related behavior in mice (2009), Mol. Brain, 2, 8.
[Kanai 2009b] Kanai, M.; Nakamura, T.; Funakoshi, H. Identification and characterization of novel variants of the tryptophan 2,3-dioxygenase gene: differential regulation in the mouse nervous system during development (2009), Neurosci. Res., 64, 111-117.
[Xu 2008] Xu, H.; Oriss, T.B.; Fei, M.; Henry, A.C.; Melgert, B.N.; Chen, L.; Mellor, A.L.; Munn, D.H.; Irvin, C.G.; Ray, P.; Ray, A. Indoleamine 2,3-dioxygenase in lung dendritic cells promotes Th2 responses and allergic inflammation (2008), Proc. Natl. Acad. Sci. USA, 105, 6690-6695.
[Austin 2010] Austin, C.J.; Mailu, B.M.; Maghzal, G.J.; Sanchez-Perez, A.; Rahlfs, S.; Zocher, K.; Yuasa, H.J.; Arthur, J.W.; Becker, K.; Stocker, R.; Hunt, N.H.; Ball, H.J. Biochemical characteristics and inhibitor selectivity of mouse indoleamine 2,3-dioxygenase-2 (2010), Amino Acids, 39, 565-578.
[Jung 2010] Jung, I.D.; Lee, J.S.; Lee, C.M.; Noh, K.T.; Jeong, Y.I.; Park, W.S.; Chun, S.H.; Jeong, S.K.; Park, J.W.; Son, K.H.; Heo, D.R.; Lee, M.G.; Shin, Y.K.; Kim, H.W.; Yun, C.H.; Park, Y.M. Induction of indoleamine 2,3-dioxygenase expression via heme oxygenase-1-dependant pathway during murine dendritic cell maturation (2010), Biochem. Pharmacol., 80, 491-505.
[Matteoli 2010] Matteoli, G.; Mazzini, E.; Iliev, I.D.; Mileti, E.; Fallarino, F.; Puccetti, P.; Chieppa, M.; Rescigno, M. Gut CD103+ dendritic cells express indoleamine 2,3-dioxygenase which influences T regulatory/T effector cell balance and oral tolerance induction (2010), Gut, 59, 595-604.
[Peng 2010] Peng, K.; Monack, D.M. Indoleamine 2,3-dioxygenase 1 is a lung-specific innate immune defense mechanism that inhibits growth of Francisella tularensis tryptophan auxotrophs (2010), Infect. Immun., 78, 2723-2733.
[Fu 2010] Fu, X.; Zunich, S.M.; OConnor, J.C.; Kavelaars, A.; Dantzer, R.; Kelley, K.W. Central administration of lipopolysaccharide induces depressive-like behavior in vivo and activates brain indoleamine 2,3 dioxygenase in murine organotypic hippocampal slice cultures (2010), J. Neuroinflammation, 7, 43.
[Ohira 2010] Ohira, K.; Hagihara, H.; Toyama, K.; Takao, K.; Kanai, M.; Funakoshi, H.; Nakamura, T.; Miyakawa, T. Expression of tryptophan 2,3-dioxygenase in mature granule cells of the adult mouse dentate gyrus (2010), Mol. Brain, 3, 26.
[Johnson 2010] Johnson, B.A.; Kahler, D.J.; Baban, B.; Chandler, P.R.; Kang, B.; Shimoda, M.; Koni, P.A.; Pihkala, J.; Vilagos, B.; Busslinger, M.; Munn, D.H.; Mellor, A.L. B-lymphoid cells with attributes of dendritic cells regulate T cells via indoleamine 2,3-dioxygenase (2010), Proc. Natl. Acad. Sci. USA, 107, 10644-10648.
[Kaellberg 2010] Kaellberg, E.; Wikstroem, P.; Bergh, A.; Ivars, F.; Leanderson, T. Indoleamine 2,3-dioxygenase (IDO) activity influence tumor growth in the TRAMP prostate cancer model (2010), Prostate, 70, 1461-1470.
[Yan 2010] Yan, M.L.; Wang, Y.D.; Tian, Y.F.; Lai, Z.D.; Yan, L.N. Inhibition of allogeneic T-cell response by Kupffer cells expressing indoleamine 2,3-dioxygenase (2010), World J. Gastroenterol., 16, 636-640.
[Fatokun 2013] Fatokun, A.A.; Hunt, N.H.; Ball, H.J. Indoleamine 2,3-dioxygenase 2 (IDO2) and the kynurenine pathway: characteristics and potential roles in health and disease (2013), Amino Acids, 45, 1319-1329.
[Jackman 2011] Jackman, K.A.; Brait, V.H.; Wang, Y.; Maghzal, G.J.; Ball, H.J.; McKenzie, G.; De Silva, T.M.; Stocker, R.; Sobey, C.G. Vascular expression, activity and function of indoleamine 2,3-dioxygenase-1 following cerebral ischaemia-reperfusion in mice (2011), Naunyn Schmiedebergs Arch. Pharmacol., 383, 471-481.
[Wu 2013] Wu, W.; Nicolazzo, J.A.; Wen, L.; Chung, R.; Stankovic, R.; Bao, S.S.; Lim, C.K.; Brew, B.J.; Cullen, K.M.; Guillemin, G.J. Expression of tryptophan 2,3-dioxygenase and production of kynurenine pathway metabolites in triple transgenic mice and human Alzheimers disease brain (2013), PLoS ONE, 8, e59749.
[Maeta 2014] Maeta, A.; Sano, M.; Fukuwatari, T.; Funakoshi, H.; Nakamura, T.; Shibata, K. Contributions of tryptophan 2,3-dioxygenase and indoleamine 2,3-dioxygenase to the conversion of D-tryptophan to nicotinamide analyzed by using tryptophan 2,3-dioxygenase-knockout mice (2014), Biosci. Biotechnol. Biochem., 78, 878-881 .
[Yuasa 2015] Yuasa, H.J.; Ball, H.J. Efficient tryptophan-catabolizing activity is consistently conserved through evolution of TDO enzymes, but not IDO enzymes (2015), J. Exp. Zool. B, 324, 128-140 .
[Gonzalez Esquivel 2017] Gonzalez Esquivel, D.; Ramirez-Ortega, D.; Pineda, B.; Castro, N.; Rios, C.; Perez de la Cruz, V. Kynurenine pathway metabolites and enzymes involved in redox reactions (2017), Neuropharmacology, 112, 331-345 .
[Serafini 2020] Serafini, M.; Torre, E.; Aprile, S.; Grosso, E.D.; Gesu, A.; Griglio, A.; Colombo, G.; Travelli, C.; Paiella, S.; Adamo, A.; Orecchini, E.; Coletti, A.; Pallotta, M.T.; Ugel, S.; Massarotti, A.; Pirali, T.; Fallarini, S. Discovery of highly potent benzimidazole derivatives as indoleamine 2,3-dioxygenase-1 (IDO1) inhibitors from structure-based virtual screening to in vivo pharmacodynamic activity (2020), J. Med. Chem., 63, 3047-3065 .